EC 1.4.1.17: N-methylalanine dehydrogenase (BRENDA)
Reaction: N-Methyl-L-alanine + H2O + NADP+ = pyruvate + methylamine + NADPH + H+
Class: Oxidoreductases > Acting on the CH-NH2 group of donors > With NAD+ or NADP+ as acceptor

Protein in Pseudomonas sp.: MS ATCC 25262 [Lin 1975]
Natural substrates and products in Pseudomonas sp.: pyruvate + methylamine + NADPH <=> N-methyl-L-alanine + H2O + NADP+ (reverse reaction only to limited extend at very low rate) [Lin 1975]
Substrates and products in Pseudomonas sp.: methylamine + alpha-ketobutyrate + NADPH -> glutamic acid + H2O + NADP+ (14% of activity with pyruvate) [Lin 1975]; methylamine + oxaloacetate + NADPH -> aspartic acid + H2O + NADP+ (64% of activity with pyruvate) [Lin 1975]
Cofactors in Pseudomonas sp.: NADPH [Lin 1975]
Activators (+) in Pseudomonas sp.: 2-mercaptoethanol (required for full activity) [Lin 1975]; dithiothreitol (can replace 2-mercaptoethanol) [Lin 1975]
Inhibitors (-) in Pseudomonas sp.: NADPH (substrate inhibition above 1 mM) [Lin 1975]
KM in Pseudomonas sp.: 0.035 mM for NADPH [Lin 1975]; 15 mM for pyruvate [Lin 1975]; 75 mM for methylamine [Lin 1975]
Specific activity in Pseudomonas sp.: 0.37 µmol/min/mg (purified enzyme) [Lin 1975]
Subunits in Pseudomonas sp.: dimer (2 * 36500, SDS-PAGE, gel filtration) [Lin 1975]
Molecular weight in Pseudomonas sp.: 36500 Da (SDS-PAGE) [Lin 1975]; 77000 Da (gel filtration) [Lin 1975]
pH optimum in Pseudomonas sp.: 8.2-8.6 [Lin 1975]
Stability in Pseudomonas sp.: unstable in the absence of 2-mercaptoethanol or dithiothreitol [Lin 1975]

References:
[Lin 1975] Lin, M.C.M.; Wagner, C. Purification and characterization of N-methylalanine dehydrogenase (1975), J. Biol. Chem., 250, 3746-3751.